Iriomoteolide 1a
KEGG compound C20009
Also called: Iriomoteolide-1a

## Properties
Formula: C29H46O7
Exact mass: 506.3244
Mol weight: 506.67

## Classification
Natural toxins > Marine biotoxins > Diarrhetic shellfish poisoning; DSP > Macrolides

## Cross-references
PubChem: 135626475
ChEBI: 138823
